Left side:
- sphinga-4E,14Z-dienine-1-phosphate [sphinga-4E,14Z-dienine-1-phosphate(1−)]: CHEBI:149632; formula C18H35NO5P, charge -1; SMILES CCC/C=C\CCCCCCCC/C=C/[C@@H](O)[C@@H]([NH3+])COP(=O)([O-])[O-]
- H2O [water]: CHEBI:15377; formula H2O, charge 0; SMILES O
Right side:
- sphinga-4E,14Z-dienine [sphinga-4E,14Z-dienine(1+)]: CHEBI:83568; formula C18H36NO2, charge 1; SMILES CCC/C=C\CCCCCCCC/C=C/[C@@H](O)[C@@H]([NH3+])CO
- phosphate [hydrogenphosphate]: CHEBI:43474; formula HO4P, charge -2; SMILES O=P([O-])([O-])O
Reaction SMILES (left to right): CCC/C=C\CCCCCCCC/C=C/[C@@H](O)[C@@H]([NH3+])COP(=O)([O-])[O-].[H]O[H]>>CCC/C=C\CCCCCCCC/C=C/[C@@H](O)[C@@H]([NH3+])CO.O=P([O-])([O-])O
Status: approved, chemically balanced.

Literature: PMID:31916624

These participants make up RHEA:63948: sphinga-4E,14Z-dienine-1-phosphate + H2O = sphinga-4E,14Z-dienine + phosphate
Specific form of: a sphingoid 1-phosphate + H2O = a sphingoid base + phosphate (RHEA:63952)
